A KEGG ortholog group

[Reactions catalysed]
* ATP + 2 D-Alanine <=> ADP + Orthophosphate + D-Alanyl-D-alanine (R01150)

[Pathways]
* D-Amino acid metabolism (map00470)
* Peptidoglycan biosynthesis (map00550)
* Metabolic pathways (map01100)
* Vancomycin resistance (map01502)

[Functional classification]
* KEGG Orthology (KO) > Brite Hierarchies > Protein families: metabolism > Peptidoglycan biosynthesis and degradation proteins
* Enzymes > 6. Ligases > 6.3  Forming carbon-nitrogen bonds > 6.3.2  Acid-D-amino-acid ligases (peptide synthases) > 6.3.2.4  D-alanine---D-alanine ligase
* Peptidoglycan biosynthesis and degradation proteins > Precursor biosynthesis > Amino acid ligase

Name of this ortholog: D-alanine-D-alanine ligase
KEGG ortholog K01921
Symbol: ddl
EC: 6.3.2.4

[Genes in model organisms]
* Escherichia coli K-12 MG1655: ddlB, ddlA
* Bacillus subtilis subsp. subtilis 168: ddl
* Mycobacterium tuberculosis H37Rv: ddlA
* Pseudomonas aeruginosa PAO1: ddlA, ddlB
* Synechocystis sp. PCC 6803: ddlA

[Cross-references]
* COG: COG1181
* GO: 0008716

[References]
* Zawadzke LE et al. Existence of two D-alanine:D-alanine ligases in Escherichia coli: cloning and sequencing of the ddlA gene and purification and characterization of the DdlA and DdlB enzymes. Biochemistry 30:1673-82 (1991) PMID:1993184
